CHCHD3 (coiled-coil-helix-coiled-coil-helix domain containing 3)
Signalling relations curated in SPIKE. Organism: Homo sapiens.

- Interacts with: CCDC85B (Y2H) [PMID 16189514]; KRTAP4-12 (IP) [PMID 16189514, 16713569]